Ankrah2021 - Genome scale metabolic model of Drosophila gut microbe Lactobacillus plantarum (BioModels MODEL2002040006): Purine metabolism (Adenosine deoxyribonucleotides de novo biosynthesis)
Organism: Lactiplantibacillus plantarum
2 reactions and 4 genes.

1. Ribonucleoside-diphosphate reductase (ADP) (RNDR1), EC 1.17.4.1
   ADP + Reduced thioredoxin → dADP + H2O + Oxidized thioredoxin  (cytoplasm)
   Genes: LpDm1_0654 and LpDm1_0826 and LpDm1_0825

2. Nucleoside-diphosphate kinase (ATP:dADP) (NDPK8), EC 2.7.4.6
   ATP + dADP ⇌ ADP + dATP  (cytoplasm)
   Genes: LpDm1_2201

Genes: LpDm1_0654, LpDm1_0826, LpDm1_0825, LpDm1_2201